# CMP-3-deoxy-D-manno-oct-2-ulosonate:(KDO)2-lipid IVA 3-deoxy-D-manno-oct-2-ulosonate transferase [(2->8) glycosidic bond-forming]
KEGG reaction R09763

Equation:
KDO2-lipid IVA + CMP-3-deoxy-D-manno-octulosonate <=> alpha-Kdo-(2->8)-alpha-Kdo-(2->4)-alpha-Kdo-(2->6)-lipid IVA + CMP

Compounds:
* CMP (C00055, C9H14N3O8P)
* CMP-3-deoxy-D-manno-octulosonate (C04121, C17H26N3O15P)
* KDO2-lipid IVA (C06025, C84H154N2O37P2)
* alpha-Kdo-(2->8)-alpha-Kdo-(2->4)-alpha-Kdo-(2->6)-lipid IVA (C19875, C92H166N2O44P2)

Substrate-product pairs:
* CMP / CMP-3-deoxy-D-manno-octulosonate (RC00009)
* KDO2-lipid IVA / alpha-Kdo-(2->8)-alpha-Kdo-(2->4)-alpha-Kdo-(2->6)-lipid IVA (RC00247)

Enzymes:
* (Kdo)2-lipid IVA (2-8) 3-deoxy-D-manno-octulosonic acid transferase (EC 2.4.99.14)

Orthologs:
* 3-deoxy-D-manno-octulosonic-acid transferase (kdtA, waaA, K02527): Arabidopsis KDTA; E. coli waaA

Comment:
* Same as: R09764

Cross-references:
* RHEA: 28157
